SYT6 (Homo sapiens): relations recorded in PhosphoSitePlus

SYT6 has its phosphorylation controlled by PRKCB [PMID 16111671].